A biochemical reaction

[Equation]
ATP + L-Selenomethionine + tRNA(Met) <=> AMP + Diphosphate + Selenomethionyl-tRNA(Met)

[Compounds]
* ATP (C00002, C10H16N5O13P3)
* Diphosphate (C00013, H4P2O7)
* AMP (C00020, C10H14N5O7P)
* tRNA(Met) (C01647)
* L-Selenomethionine (C05335, C5H11NO2Se)
* Selenomethionyl-tRNA(Met) (C05336, C20H30N6O11PSeR(C5H8O6PR)n)

[Substrate-product pairs]
* tRNA(Met) / Selenomethionyl-tRNA(Met) (RC00055)
* L-Selenomethionine / Selenomethionyl-tRNA(Met) (RC00523)

[Pathways]
* Selenocompound metabolism (map00450)
* Metabolic pathways (map01100)

Name of this reaction: selenomethionine:tRNAMet ligase (AMP-forming)
KEGG reaction R04773

[Enzymes]
* methionine---tRNA ligase (EC 6.1.1.10)

[Orthologs]
* methionyl-tRNA synthetase (MARS, metG, K01874): human MARS1, MARS2; budding yeast MSM1, MES1; Arabidopsis OVA1, AT4G13780; E. coli metG
